A KEGG ortholog group

[Functional classification]
  KEGG Orthology (KO) > Brite Hierarchies > Protein families: genetic information processing > Ribosome biogenesis
  KEGG Orthology (KO) > Brite Hierarchies > RNA family > Non-coding RNAs
  Ribosome biogenesis > Related small nucleolar RNAs > Box C/D snoRNAs > SnoRNAs act as guides for 2'-O-ribose methylation
  Non-coding RNAs > Small nucleolar RNA

This ortholog is small nucleolar RNA SNORD55.
KEGG ortholog K26308
Symbol: SNORD55, U55

[Genes in model organisms]
  Homo sapiens (human): 124900282, 124900521, SNORD55
  Mus musculus (house mouse): Snord55, Gm57614, Gm57615, Gm57616
  Rattus norvegicus (rat): Snord55

[References]
  Kiss-Laszlo Z et al. Site-specific ribose methylation of preribosomal RNA: a novel function for small nucleolar RNAs. Cell 85:1077-88 (1996) PMID:8674114
